Drug response pathways
Disease pathways at the Rat Genome Database Pathway Portal: genes in context—a network approach to understanding the molecular mechanisms of disease. Victoria Petri, et al. Hum Genomics. 2014;8(1):17-17. PMC4191248, F8

Drug response pathways. (A) The diagram page for the cisplatin response pathway showing the toxic effects of the drug and the genes that may be responsible for its accumulation. (B) The diagram page for the bisphenol A (BPA) response pathway showing its uses, targets, and effects.
